Reaction: pteridine-2,4,6,7-tetrol (MNXM1369700) = H(+) (MNXM1) + xanthine-8-carboxylate (MNXM4880)
Mass and charge balanced.
Compounds:
- pteridine-2,4,6,7-tetrol (MNXM1369700; chebi:17410), C6H4N4O4, charge 0, SMILES OC1=NC2=NC(O)=C(O)N=C2C(O)=N1
- H(+) (MNXM1; mnx:PROTON), H, charge 1, SMILES [H+]
- xanthine-8-carboxylate (MNXM4880; chebi:16806), C6H3N4O4, charge -1, SMILES O=C1NC(=O)C2=C(N=C(C(=O)[O-])N2)N1

The same reaction in each source database:
- KEGG: Tetrahydroxypteridine <=> Xanthine-8-carboxylate
- MetaCyc: tetrahydroxypteridine = H+ + xanthine-8-carboxylate
- Rhea: pteridine-2,4,6,7-tetrol = xanthine-8-carboxylate + H(+)

Names: tetrahydroxypteridine lyase (isomerizing); tetrahydroxypteridine cycloisomerase
EC numbers: 5.5.1.3 (tetrahydroxypteridine cycloisomerase)
Source identifiers: KEGG R04154, MetaCyc TETRAHYDROXYPTERIDINE-CYCLOISOMERASE-RXN, Rhea 18097
MetaNetX MNXR197360
